Increase, Reactive oxygen species leads to Antagonism, Estrogen receptor
Key event relationship 3614, AOP-Wiki
Upstream event: Increase, Reactive oxygen species
Downstream event: Antagonism, Estrogen receptor

Part of:
- Emerging OPFRS reproductive outcome pathway (AOP 595)